Hydrogen sulfide biosynthesis in Leptospira biflexa serovar Patoc (strain Patoc 1 / Ames)

Class: Sulfur metabolism

Sub-pathway: hydrogen sulfide from sulfite (NADPH route)
Step 1 of 1: Sulfite reductase [NADPH] hemoprotein beta-component, gene cysI (LBF_1138), UniProt B0SF75, EC 1.8.1.2
  hydrogen sulfide + 3 NADP(+) + 3 H2O = sulfite + 3 NADPH + 4 H(+) [RHEA:13801]
  Cofactors: siroheme, [4Fe-4S] cluster
  Function: Component of the sulfite reductase complex that catalyzes the 6-electron reduction of sulfite to sulfide. This is one of several activities required for the biosynthesis of L-cysteine from sulfate.
  Evidence for the pathway: by sequence model
